Type: synthetic organic

Targets:
1. fibroblast growth factor receptor 1 [FGFR1] (inhibitor, inhibition; pIC50 8.2; human)
2. fibroblast growth factor receptor 2 [FGFR2] (inhibitor, inhibition; pIC50 8.2; human)
3. fibroblast growth factor receptor 3 [FGFR3] (inhibitor, inhibition; pIC50 8.2; human)

Ligand: fanregratinib